EC 3.4.21.35: tissue kallikrein (BRENDA) (part 1 of 6)
Reaction: Preferential cleavage of Arg-/- bonds in small molecule substrates. Highly selective action to release kallidin (lysyl-bradykinin) from kininogen involves hydrolysis of Met-/- or Leu-/-. The rat enzyme is unusual in liberating bradykinin directly from autologous kininogens by cleavage at two Arg-/- bonds
Class: Hydrolases > Acting on peptide bonds (peptidases) > Serine endopeptidases
Synonyms: bradykininogenase, callicrein, depot-Padutin, dilminal D, EC 3.4.21.8, EC 3.4.4.21, EMSP1, GK1, glandular kallikrein, glandular kallikrein 2, glandular kallikrein 24, glandular kallikrein-2, glumorin, HK1, hK10, hK11, hK13, hK14, hK3, hK5, hK6, hK8, HSCTE, HUK, K1, K2, Kailikang, Kal, kallidinogenase, kallikrein, kallikrein 1, kallikrein 24, kallikrein-related peptidase, kallikrein-related peptidase 10, kallikrein-related peptidase 2, kallikrein-related peptidase 7, kidney/pancreas/salivary gland kallikrein, kininogenase, kininogenin, KLK, KLK-L1 protein, KLK-L2 protein, KLK-L3, KLK-S3, KLK1, KLK10, KLK11, KLK3, KLK4, KLK5, KLK6, KLK7, KLK9, mK1, mK13, mK22, mK24, mK9, More, neurosin, onokrein P., P1 kallikrein, padreatin, padutin, pancreatic kallikrein, pancreatic/renal kallikrein, PPK, Prk, pro-renin-converting enzyme, prokallikrein, prostase, prostase/KLK-L1/ARM1/PRSS17, prostate specific antigen, protease M, PS kallikrein, PSA, PSA/KLK3, renal kallikrein, renal tissue kallikrein, RSGK-50, RUK, S01.160, S1 kallikrein, S2 kallikrein, S3 kallikrein, salivary kallikrein, SEV, skeletal muscle kallikrein, submandibular enzymatic vasoconstrictor, T-kininogenase, tissue kallidinogenase, tissue kallikrein, tissue kallikrein 1, tissue kallikrein 11, tissue kallikrein 4, tissue kallikrein 9, TK, trypsin-like serine protease, UKLK, urinary kallidinogenase, urinary kallikrein, urinary tissue kallikrein, urokallikrein, zyme

Oliva, M.L.V.; Andrade, S.; Batista, I.F.C.; Sampaio, M.U.; Juliano, M.; Fritz, H.; Auerswald, E.A.; Sampaio, C.A.M. Human plasma kallikrein and tissue kallikrein binding to a substrate based on the reactive site of a factor Xa inhibitor isolates from Bauhinia ungulata seeds (1999), Immunopharmacology, 45, 145-149.
Organisms: Sus scrofa
Natural substrates and products: polypeptide + H2O -> peptides
Substrates and products: o-aminobenzoyl-LPRTMFIQ-N-(2,4-dinitrophenyl)ethylene diamine + H2O -> ? (shortened, quenched fluorescent substrate, synthesized based on Bauhinia ungulata factor Xa inhibitor reactive sequence site); o-aminobenzoyl-LPRTMQ-N-(2,4-dinitrophenyl)ethylene diamine + H2O -> ? (shortened, quenched fluorescent substrate, synthesized based on Bauhinia ungulata factor Xa inhibitor reactive sequence site); o-aminobenzoyl-VMIAALPRTMFIQ-N-(2,4-dinitrophenyl)ethylene diamine + H2O -> ? (low activity); o-aminobenzoyl-VMIAALPRTMFIQ-N-(2,4-dinitrophenyl)ethylene diamine + H2O -> ? (quenched fluorescent substrate, synthesized based on Bauhinia ungulata factor Xa inhibitor reactive sequence site); o-aminobenzoyl-VMIAALPRTMQ-N-(2,4-dinitrophenyl)ethylene diamine + H2O -> ? (low activity); o-aminobenzoyl-VMIAALPRTMQ-N-(2,4-dinitrophenyl)ethylene diamine + H2O -> ? (quenched fluorescent substrate, synthesized based on Bauhinia ungulata factor Xa inhibitor reactive sequence site)
Inhibitors (-): no inhibition by Bauhinia ungulata factor Xa inhibitor, and Bauhinia variegata trypsin inhibitor; Soybean trypsin inhibitor (no inhibition)
KM: 0.00023 mM for o-aminobenzoyl-VMIAALPRTMFIQ-N-(2,4-dinitrophenyl)ethylene diamine (pH 8.0, 37°C); 0.0005 mM for o-aminobenzoyl-VMIAALPRTMQ-N-(2,4-dinitrophenyl)ethylene diamine (pH 8.0, 37°C); 0.0007 mM for o-aminobenzoyl-LPRTMQ-N-(2,4-dinitrophenyl)ethylene diamine (pH 8.0, 37°C); 0.0027 mM for o-aminobenzoyl-LPRTMFIQ-N-(2,4-dinitrophenyl)ethylene diamine (pH 8.0, 37°C)
kcat: 0.0005 s-1 for o-aminobenzoyl-VMIAALPRTMFIQ-N-(2,4-dinitrophenyl)ethylene diamine (pH 8.0, 37°C); 0.004 s-1 for o-aminobenzoyl-VMIAALPRTMQ-N-(2,4-dinitrophenyl)ethylene diamine (pH 8.0, 37°C); 0.014 s-1 for o-aminobenzoyl-LPRTMQ-N-(2,4-dinitrophenyl)ethylene diamine (pH 8.0, 37°C); 0.032 s-1 for o-aminobenzoyl-LPRTMFIQ-N-(2,4-dinitrophenyl)ethylene diamine (pH 8.0, 37°C)
Source tissue: pancreas
pH optimum: 8 (assay at)
Temperature optimum: 37 °C (assay at)

Boeckmann, B.; Bairoch, A.; Apweiler, R.; Blatter, M.C.; Estreicher, A.; Gasteiger, E.; Martin M.J.; Michoud, K.; O'Donovan, C.; Phan, I.; Pilbout, S.; Schneider, M. The SWISS-PROT protein knowledgebase and its supplement TrEMBL (2003), Nucleic Acids Res., 31, 365-370.
Organisms: Homo sapiens, Macaca fascicularis, Mastomys natalensis, Mus musculus, Papio hamadryas, Rattus norvegicus
Protein: KLK1 (P06870) (glandular kallikrein 1 precursor) [Homo sapiens]; KLK1 (Q07276) (gene KLK1, glandular kallikrein 1 precursor) [Macaca fascicularis]; P32824 (P32824: gene KLK1, renal glanduar kallikrein precursor; P32824: african soft-furred rat) [Mastomys natalensis]; Klk1b1 (P00755) (gene KLK1, glandular kallikrein 1 precursor) [Mus musculus]; KLK1 (Q28773) (gene KLK1, glandular kallikrein 1 precursor) [Papio hamadryas]; Ngfg (P00758) (gene KLK1, pancreatic glandular kallikrein 1 precursor) [Rattus norvegicus]
Natural substrates and products: polypeptide + H2O -> peptides [Homo sapiens]

El Moujahed, A.; Gutman, N.; Brillard, M.; Gauthier, F. Substrate specificity of two kallikrein family gene products isolated from the rat submandibular gland (1990), FEBS Lett., 265, 137-140.
Organisms: Rattus norvegicus
Natural substrates and products: polypeptide + H2O -> peptides
Substrates and products: benzoyl-Phe-Val-Arg-7-amido-4-methylcoumarin + H2O -> benzoyl-Phe-Val-Arg + 7-amino-4-methylcoumarin; benzyloxycarbonyl-Phe-Arg-7-amido-4-methylcoumarin + H2O -> benzyloxycarbonyl-Phe-Arg + 7-amino-4-methylcoumarin
Source tissue: submaxillary gland
Subunits: x * 38000, kallikrein k1, SDS-PAGE
Molecular weight: 38000 Da (x * 38000, kallikrein k1, SDS-PAGE)

Yousef, G.M.; Diamandis, E.P. The new human tissue kallikrein gene family: structure, function, and association to disease (2001), Endocr. Rev., 22, 184-204.
Organisms: Homo sapiens
Protein: KLK1 (P06870) (KLK1 (P06870): gene KLK1)
Reaction and mechanism: Preferential cleavage of Arg-/- bonds in small molecule substrates. Highly selective action to release kallidin (lysyl-bradykinin) from kininogen involves hydrolysis of Met-/- or Leu-/-. The rat enzyme is unusual in liberating bradykinin directly from autologous kininogens by cleavage at two Arg-/- bonds (substrate binding pocket contains an Asp residue); Preferential cleavage of Arg-/- bonds in small molecule substrates. Highly selective action to release kallidin (lysyl-bradykinin) from kininogen involves hydrolysis of Met-/- or Leu-/-. The rat enzyme is unusual in liberating bradykinin directly from autologous kininogens by cleavage at two Arg-/- bonds (trypsin-like serine protease)
Natural substrates and products: kininogen + H2O -> kallidin + kinin heavy chain + kinin light chain (best substrate); kininogen + H2O -> kallidin + kinin heavy chain + kinin light chain (enzyme is involved in inflammation, sepsis, pancreatitis, bone metabolism, heart disease, renal disease, and cancer through release of kallidin, i.e. Lys-bradykinin); polypeptide + H2O -> peptides; polypeptide + H2O -> peptides (implicated in processing of growth factrors and peptide hormones)
Substrates and products: angiotensinogen + H2O -> angiotensin; low density lipoprotein + H2O -> ?; low-molecular-weight kininogen + H2O -> kallidin + kinin (product: kallidin is Lys-bradykinin); low-molecular-weight kininogen + H2O -> kallidin + kinin (cleavage sequence and sites; product: kallidin is Lys-bradykinin); precursor of atrial natriuretic factor + H2O -> natriuretic factor; pro-collagenase + H2O -> collagease; pro-insulin + H2O -> insulin + insulin signal peptide; pro-renin + H2O -> renin; Vasoactive intestinal peptide + H2O -> ?
Inhibitors (-): Protein C inhibitor (cleaves the inhibitor at Arg354-Ser355 without inactivating it; covalent complex formation with K2)
Source tissue: breast (lower content); endometrium (activity is higher during the middle of the menstrual cycle, possible up-regulation by estrogens); intestine; intestine (low content); kidney; neutrophil (low content); pancreas; pituitary gland; placenta (lower content); prostate gland; prostate gland (low content); salivary gland; sweat gland (low content); testis (lower content); uterus (low content)
Cloning: genetic organization and structure of the kallikrein gene family, clustered on chromosome 19q13.3-q13.4
Names used: pancreatic/renal kallikrein; renal kallikrein

El Moujahed, A.; Brillard-Bourdet, M.; Juliano, M.A.; Moreau, T.; Chagas, J.R.; Gutman, N.; Prado, E.S.; Gauthier, F. Kininogen-derived fluorogenic substrates for investigating the vasoactive properties of rat kallikreins. Identification of a T-kinin-releasing rat kallikrein (1997), Eur. J. Biochem., 247, 652-658.
Organisms: Homo sapiens, Rattus norvegicus
Natural substrates and products: polypeptide + H2O -> peptides [Homo sapiens, Rattus norvegicus]
Substrates and products: 2-aminobenzoyl-TSVIRRVQ-ethylenediamine + H2O -> ? [Homo sapiens]; o-aminobenzoyl-FRAPR-N-(2,4-dinitrophenyl)ethylene diamine + H2O -> ? [Homo sapiens, Rattus norvegicus]; o-aminobenzoyl-FRLVR-N-(2,4-dinitrophenyl)ethylene diamine + H2O -> ? [Homo sapiens, Rattus norvegicus]; o-aminobenzoyl-LMKRP-N-(2,4-dinitrophenyl)ethylene diamine + H2O -> o-aminobenzoyl-LM + KRP-N-(2,4-dinitrophenyl)ethylene diamine [Homo sapiens]; o-aminobenzoyl-SVIRRVQ-N-(2,4-dinitrophenyl)ethylene diamine + H2O -> ? [Homo sapiens, Rattus norvegicus]; o-aminobenzoyl-TSVIRRPQ-N-(2,4-dinitrophenyl)ethylene diamine + H2O -> ? [Rattus norvegicus]; Pro-Phe-Arg-7-amido-4-methylcoumarin + H2O -> Pro-Phe-Arg + 7-amino-4-methylcoumarin [Homo sapiens, Rattus norvegicus]
Inhibitors (-): o-aminobenzoyl-TSVIRRPQ-ethylenediamine [Homo sapiens]
Ki: 0.0042 mM for o-aminobenzoyl-TSVIRRPQ-ethylenediamine (pH 9.0, 37°C) [Homo sapiens]
KM: 0.005 mM for 2-aminobenzoyl-TSVIRRVQ-ethylenediamine [Homo sapiens]
Localisation: extracellular (secretion) [Homo sapiens, Rattus norvegicus]
Source tissue: urine [Homo sapiens, Rattus norvegicus]
Purification: from urine [Homo sapiens]; to homogeneity [Homo sapiens]

Shimojo, N.; Chao, J.; Chao, L.; Margolius, H.S.; Mayfield, R.K. Identification and characterization of a tissue kallikrein in rat skeletal muscles (1987), J. Biochem., 243, 773-778.
Organisms: Rattus norvegicus
Natural substrates and products: polypeptide + H2O -> peptides
Substrates and products: kininogen + H2O -> kinin + ?; low-molecular-weight kininogen + H2O -> kallidin + kinin; Tosyl-Arg methyl ester + H2O -> Tosyl-Arg + methanol
Inhibitors (-): Aprotinin
Source tissue: skeletal muscle (hindlimb muscle)
pH optimum: 9 (esterase activity)

Bizzozero, S.A.; Dutler, H. Comparative specificity of porcine pancreatic kallikrein and bovine pancreatic trypsin. Importance of interactions N-terminal to the scissible bond (1987), Arch. Biochem. Biophys., 256, 662-676.
Organisms: Sus scrofa
Natural substrates and products: polypeptide + H2O -> peptides
Substrates and products: acetyl-Ala-Arg-Ala + H2O -> acetyl-Ala-Arg + L-alanine; acetyl-Ala-Arg-Arg methyl ester + H2O -> ?; acetyl-Ala-Phe-Arg methyl ester + H2O -> acetyl-Ala-Phe-Arg + methanol; acetyl-Ala-Phe-Arg-Ala + H2O -> acetyl-Ala-Phe-Arg + L-alanine; acetyl-Ala-Phe-Arg-Ala-NH2 + H2O -> acetyl-Ala-Phe-Arg + Ala-NH2; acetyl-Ala-Phe-Arg-p-nitroanilide + H2O -> acetyl-Ala-Phe-Arg + p-nitroaniline; acetyl-Arg methyl ester + H2O -> acetyl-Arg + methanol; acetyl-Arg-Ala-NH2 + H2O -> acetyl-Arg + Ala-NH2; acetyl-Arg-p-nitroanilide + H2O -> acetyl-Arg + p-nitroaniline; acetyl-Phe-Arg methyl ester + H2O -> acetyl-Phe-Arg + methanol; acetyl-Phe-Arg-Ala + H2O -> acetyl-Phe-Arg + L-alanine; acetyl-Phe-Arg-p-nitroanilide + H2O -> acetyl-Phe-Arg + p-nitroaniline; acetyl-Pro-Phe-Arg methyl ester + H2O -> acetyl-Pro-Phe-Arg + methanol; acetyl-Pro-Phe-Arg-Ala + H2O -> acetyl-Pro-Phe-Arg + L-alanine; acetyl-Pro-Phe-Arg-Ala-NH2 + H2O -> acetyl-Pro-Phe-Arg + Ala-NH2; acetyl-Pro-Phe-Arg-p-nitroanilide + H2O -> acetyl-Pro-Phe-Arg + p-nitroaniline; benzyloxycarbonyl-Arg methyl ester + H2O -> benzyloxycarbonyl-Arg + methanol; benzyloxycarbonyl-Arg-Ala-NH2 + H2O -> benzyloxycarbonyl-Arg + Ala-NH2; benzyloxycarbonyl-Arg-p-nitroanilide + H2O -> benzyloxycarbonyl-Arg + p-nitroaniline; Tosyl-Arg methyl ester + H2O -> Tosyl-Arg + methanol
KM: 0.0311 mM for acetyl-Phe-Arg methyl ester (pH 8.0, 25°C); 0.035 mM for acetyl-Ala-Phe-Arg methyl ester (pH 8.0, 25°C); 0.087 mM for acetyl-Pro-Phe-Arg-p-nitroanilide (pH 8.0, 25°C); 0.089 mM for acetyl-Pro-Phe-Arg methyl ester (pH 8.0, 25°C); 0.11 mM for acetyl-Ala-Phe-Arg-p-nitroanilide (pH 8.0, 25°C); 0.15 mM for acetyl-Phe-Arg-p-nitroanilide (pH 8.0, 25°C); 0.17 mM for acetyl-Ala-Phe-Arg-Ala (pH 8.0, 25°C); 0.21 mM for acetyl-Pro-Phe-Arg-Ala (pH 8.0, 25°C); 0.243 mM for benzyloxycarbonyl-Arg methyl ester (pH 8.0, 25°C); 0.27 mM for acetyl-Phe-Arg-Ala (pH 8.0, 25°C); 0.327 mM for benzyloxycarbonyl-Arg-p-nitroanilide (pH 8.0, 25°C); 1.14 mM for acetyl-Ala-Arg methyl ester (pH 8.0, 25°C); 1.25 mM for benzyloxycarbonyl-Arg-Ala-NH2 (pH 8.0, 25°C); 4.1 mM for acetyl-Arg methyl ester (pH 8.0, 25°C); 8.6 mM for acetyl-Ala-Arg-Ala (pH 8.0, 25°C); 14 mM for acetyl-Arg-Ala-NH2 (pH 8.0, 25°C); 16 mM for acetyl-Arg p-nitroanilide (pH 8.0, 25°C)
kcat: 0.014 s-1 for benzyloxycarbonyl-Arg-p-nitroanilide (pH 8.0, 25°C); 0.02 s-1 for acetyl-Arg-Ala-NH2 (pH 8.0, 25°C); 0.05 s-1 for acetyl-Arg-p-nitroanilide (pH 8.0, 25°C); 0.0542 s-1 for acetyl-Ala-Arg-Ala (pH 8.0, 25°C); 0.113 s-1 for benzyloxycarbonyl-Arg-Ala-NH2 (pH 8.0, 25°C); 0.24 s-1 for acetyl-Pro-Phe-Arg-Ala (pH 8.0, 25°C); 0.78 s-1 for acetyl-Pro-Phe-Arg-p-nitroanilide (pH 8.0, 25°C); 0.81 s-1 for acetyl-Phe-Arg-Ala (pH 8.0, 25°C); 0.87 s-1 for acetyl-Ala-Phe-Arg-Ala (pH 8.0, 25°C); 1.69 s-1 for acetyl-Phe-Arg-p-nitroanilide (pH 8.0, 25°C); 1.71 s-1 for acetyl-Ala-Phe-Arg-p-nitroanilide (pH 8.0, 25°C)
Source tissue: pancreas
pH optimum: 8 (assay at)
Temperature optimum: 25 °C (assay at)

Chao, J.; Chao, L.; Margolius, H.S. Isolation of tissue kallikrein in rat spleen by monoclonal antibody-affinity chromatography (1984), Biochim. Biophys. Acta, 801, 244-249.
Organisms: Rattus norvegicus
Natural substrates and products: polypeptide + H2O -> peptides
Substrates and products: kininogen + H2O -> kinin + ?; low-molecular-weight kininogen + H2O -> kallidin + kinin; Tosyl-Arg methyl ester + H2O -> Tosyl-Arg + methanol
Inhibitors (-): Aprotinin; kallikrein antibody; Soybean trypsin inhibitor (weak)
Localisation: extracellular (secretion)
Source tissue: spleen; urine
Subunits: x * 38000, SDS-PAGE under reducing conditions
Molecular weight: 38000 Da (x * 38000, SDS-PAGE under reducing conditions)
pH optimum: 9 (tosyl-Arg methyl esterase activity)
pH range: 8-10 (pH 8.0: about 35% of maximal activity, pH 10.0: about 70% of maximal activity)

Hofmann, W.; Junk, A.; Geiger, R. Human tissue kallikrein. II. Isolation and characterization of human salivary kallikrein (1983), Hoppe-Seyler's Z. Physiol. Chem., 364, 425-432.
Organisms: Homo sapiens
Natural substrates and products: polypeptide + H2O -> peptides
Substrates and products: acetyl-Phe-Arg ethyl ester + H2O -> acetyl-Phe-Arg + ethanol; D-Val-Leu-Arg-p-nitroanilide + H2O -> D-Val-Leu-Arg + p-nitroaniline; kininogen + H2O -> kinin + ? (high-molecular weight kininogen); low-molecular-weight kininogen + H2O -> kallidin + kinin; N-alpha-acetyl-Phe-Arg ethyl ester + H2O -> N-alpha-acetyl-Phe-Arg + ethanol
Inhibitors (-): Aprotinin; diisopropyl fluorophosphate
Ki: 0.00000007 mM for diisopropyl fluorophosphate (pH 7.2, 25°C)
KM: 0.06 mM for D-Val-Leu-Arg-p-nitroanilide; 0.14 mM for acetyl-Phe-Arg ethyl ester
Source tissue: salivary gland
pH optimum: 8-10 (cleavage of D-Val-Leu-Arg-p-nitroanilide)
Storage: -20°C, stable for more than 3 months; 4°C, stable for 1 month

Fiedler, F. Pig pancreatic kallikrein A and B (1976), Methods Enzymol., 45, 289-303.
Organisms: Sus scrofa
Natural substrates and products: polypeptide + H2O -> peptides
Substrates and products: N-alpha-acetyl-Tyr ethyl ester + H2O -> N-alpha-acetyl-Tyr + ethanol; N-alpha-benzoyl-L-Arg ethyl ester + H2O -> N-alpha-benzoyl-L-Arg + ethanol; N-alpha-benzoyl-L-Arg methyl ester + H2O -> N-alpha-benzoyl-L-Arg + methanol; N-alpha-benzoyl-L-citrulline methyl ester + H2O -> N-alpha-benzoyl-L-citrulline + methanol; N-alpha-benzoyl-L-Lys methyl ester + H2O -> N-alpha-benzoyl-L-Lys + methanol; N-alpha-benzoyl-L-Orn methyl ester + H2O -> N-alpha-benzoyl-L-Orn + methanol; Tosyl-Arg methyl ester + H2O -> Tosyl-Arg + methanol
Inhibitors (-): cinnamoyl imidazole; diisopropyl fluorophosphate; indolacryloyl imidazole; p-nitrophenyl p'-guanidinobenzoate
KM: 0.031 mM for N-alpha-toluenesulfonyl-L-Arg methyl ester (pH 8.0, 40°C); 0.104 mM for N-alpha-benzoyl-L-Arg ethyl ester (pH 8.0, 40°C); 0.125 mM for N-alpha-benzoyl-L-Arg methyl ester (pH 8.0, 40°C); 2 mM for N-alpha-benzoyl-L-Lys methyl ester (pH 8.0, 40°C); 2.44 mM for N-alpha-benzoyl-L-Orn methyl ester (pH 8.0, 40°C); 12.3 mM for N-alpha-benzoyl-L-citrulline methyl ester (pH 8.0, 40°C); 50 mM for N-alpha-acetyl-Tyr ethyl ester (pH 8.0, 40°C)
kcat: 1.8 s-1 for N-alpha-benzoyl-L-Orn methyl ester (pH 8.0, 25°C); 2.7 s-1 for N-alpha-toluenesulfonyl-L-Arg methyl ester (pH 8.0, 25°C); 11.2 s-1 for N-alpha-acetyl-Tyr ethyl ester (pH 8.0, 25°C); 15.5 s-1 for N-alpha-benzoyl-L-Lys methyl ester (pH 8.0, 25°C); 86.4 s-1 for N-alpha-benzoyl-L-citrulline methyl ester (pH 8.0, 25°C); 123 s-1 for N-alpha-benzoyl-L-Arg ethyl ester (pH 8.0, 25°C); 154 s-1 for N-alpha-benzoyl-L-Arg methyl ester (pH 8.0, 25°C)
Source tissue: pancreas
Post-translational modification: side-chain modification (kallikrein A contains 5.6% carbohydrate by weight, kallikrein B contains 11.5% carbohydrate per weight. Carbohydrate is located on both chains of kallikrein B)
Molecular weight: 31000-35000 Da (gel filtration); 33500 Da (light scattering)
Purification: kallikrein A and B

Webster, M.E.; Prado, E.S. Glandular kallikreins from horse and human urine and from hog pancreas (1970), Methods Enzymol., 19, 681-699.
Organisms: Equus caballus, Homo sapiens, Sus scrofa
Natural substrates and products: polypeptide + H2O -> peptides [Homo sapiens, Sus scrofa, Equus caballus]
Substrates and products: kininogen + H2O -> kinin + ? [Homo sapiens, Sus scrofa, Equus caballus]; low-molecular-weight kininogen + H2O -> kallidin + kinin [Homo sapiens, Sus scrofa, Equus caballus]; poly-L-Arg + H2O -> ? [Equus caballus]; salmine + H2O -> ? [Equus caballus]
Metals and ions: Ca2+ (Na+, K+, Li+, Rb+ or Ca2+ required for activation) [Equus caballus]; K+ (Na+, K+, Li+, Rb+ or Ca2+ required for activation) [Equus caballus]; Li+ (Na+, K+, Li+, Rb+ or Ca2+ required for activation) [Equus caballus]; Na+ [Homo sapiens]; Na+ (Na+, K+, Li+, Rb+ or Ca2+ required for activation) [Equus caballus]; Rb+ (Na+, K+, Li+, Rb+ or Ca2+ required for activation) [Equus caballus]
Inhibitors (-): benzamidine [Equus caballus, Homo sapiens, Sus scrofa]; Co2+ [Sus scrofa]; Cu2+ [Sus scrofa]; diisopropyl fluorophosphate [Equus caballus, Homo sapiens, Sus scrofa]; Egg white [Homo sapiens]; Hg2+ [Sus scrofa]; Mn2+ [Sus scrofa]; Ni2+ [Sus scrofa]; pancratic inhibitor [Sus scrofa]; Trasylol [Equus caballus, Homo sapiens, Sus scrofa]
Localisation: extracellular (secretion) [Homo sapiens]
Source tissue: pancreas [Homo sapiens, Sus scrofa]; urine [Homo sapiens, Equus caballus]
Post-translational modification: side-chain modification [Homo sapiens]; side-chain modification (the glycoprotein consists of 283 amino acid residues and 19-21 sugar residues) [Sus scrofa]
Molecular weight: 25200 Da (equilibrium sedimentation) [Sus scrofa]; 40500 Da (short column equilibrium sedimentation) [Homo sapiens]
Thermal stability: 20 °C (pH 7.0-9.5, 5 h, stable. Little loss of activity after 5 h at pH 4.4) [Sus scrofa]

Geiger, R.; Clausnitzer, B.; Fink, H.; Fritz, H. Isolation of an enzymatically active glandular kallikrein from human plasma by immunoaffinity chromatography (1980), Hoppe-Seyler's Z. Physiol. Chem., 361, 179-1803.
Organisms: Homo sapiens
Natural substrates and products: polypeptide + H2O -> peptides
Substrates and products: benzyloxycarbonyl-Tyr-4-nitrophenyl ester + H2O -> benzyloxycarbonyl-Tyr + 4-nitrophenol; D-Val-Leu-Arg-p-nitroanilide + H2O -> D-Val-Leu-Arg + p-nitroaniline; kininogen + H2O -> kinin + ?; low-molecular-weight kininogen + H2O -> kallidin + kinin; N-alpha-acetyl-Phe-Arg ethyl ester + H2O -> N-alpha-acetyl-Phe-Arg + ethanol
Inhibitors (-): Aprotinin; diisopropyl fluorophosphate
Source tissue: plasma
Molecular weight: 40000 Da (gel filtration)

Takada, Y.; Skidgel, R.A.; Erdös, E.G. Purification of human urinary prokallikrein (1985), Biochem. J., 232, 851-858.
Organisms: Homo sapiens
Natural substrates and products: polypeptide + H2O -> peptides
Substrates and products: D-Val-Leu-Arg-7-amido-4-trifluoromethylcoumarin + H2O -> D-Val-Leu-Arg + 7-amino-4-trifluoromethylcoumarin
Activators (+): Thermolysin (thermolysin activates prokallikrein cleaving off the N-terminal Ile1-Val2)
Specific activity: 47 µmol/min/mg (purified enzyme)
Localisation: extracellular (secretion)
Source tissue: urine
Post-translational modification: proteolytic modification (thermolysin activates prokallikrein cleaving off the N-terminal Ile1-Val2); proteolytic modification (zymogen: prokallikrein can by activated by two types of enzymes, serine proteases which cleave at the C-terminus of basic amino acids and by a metalloproteinase that cleaves at the N-terminus of hydrophobic amino acids)
Subunits: monomer (1 * 48000, prokallikrein, SDS-PAGE); monomer (1 * 46000, active kallikrein, SDS-PAGE)
Molecular weight: 46000 Da (1 * 46000, active kallikrein, SDS-PAGE); 48000 Da (1 * 48000, prokallikrein, SDS-PAGE); 53000 Da (prokallikrein and kallikrein, gel filtration)
pH optimum: 8 (assay at)
Temperature optimum: 37 °C (assay at)
Purification: prokallikrein, 183fold

Geiger, R.; Clausnitzer, B. Isolation of an enzymatically active tissue kallikrein from human seminal plasma by immunoaffinity chromatography (1981), Hoppe-Seyler's Z. Physiol. Chem., 362, 1279-1283.
Organisms: Homo sapiens
Natural substrates and products: polypeptide + H2O -> peptides
Substrates and products: benzyloxycarbonyl-Tyr-4-nitrophenyl ester + H2O -> benzyloxycarbonyl-Tyr + 4-nitrophenol; D-Val-Leu-Arg-p-nitroanilide + H2O -> D-Val-Leu-Arg + p-nitroaniline; kininogen + H2O -> kinin + ?; low-molecular-weight kininogen + H2O -> kallidin + kinin; N-alpha-acetyl-Phe-Arg ethyl ester + H2O -> N-alpha-acetyl-Phe-Arg + ethanol
Inhibitors (-): Aprotinin (strong)
Source tissue: seminal plasma
Molecular weight: 40000 Da (gel filtration)

Pimenta, D.C.; Fogaca, S.E.; Melo, R.L.; Juliano, L.; Juliano, M.A. Specificity of S'1 and S'2 subsites of human tissue kallikrein using the reactive-centre loop of kallistatin: the importance of P'1 and P'2 positions in design of inhibitors (2003), Biochem. J., 371, 1021-1025.
Organisms: Homo sapiens
Reaction and mechanism: Preferential cleavage of Arg-/- bonds in small molecule substrates. Highly selective action to release kallidin (lysyl-bradykinin) from kininogen involves hydrolysis of Met-/- or Leu-/-. The rat enzyme is unusual in liberating bradykinin directly from autologous kininogens by cleavage at two Arg-/- bonds (serine at position P1' and arginine at position P2' result in high activity)
Natural substrates and products: polypeptide + H2O -> peptides (S1' and S2' subsites of the enzyme play a determinant role in the recognition and hydrolysis of substrates); polypeptide + H2O -> peptides (serine at position P1' and arginine at position P2' results in high activity)
Substrates and products: low-molecular-weight kininogen + H2O -> kallidin + kinin (product: kallidin is Lys-bradykinin); o-aminobenzoyl-AIKFFIRE-N-(2,4-dinitrophenyl)ethylene diamine + H2O -> o-aminobenzoyl-AIKFF + IRE-N-(2,4-dinitrophenyl)ethylene diamine; o-aminobenzoyl-AIKFFQRE-N-(2,4-dinitrophenyl)ethylene diamine + H2O -> o-aminobenzoyl-AIKFF + QRE-N-(2,4-dinitrophenyl)ethylene diamine; o-aminobenzoyl-AIKFFSAE-N-(2,4-dinitrophenyl)ethylene diamine + H2O -> o-aminobenzoyl-AIKFF + SAE-N-(2,4-dinitrophenyl)ethylene diamine; o-aminobenzoyl-AIKFFSKE-N-(2,4-dinitrophenyl)ethylene diamine + H2O -> o-aminobenzoyl-AIKFF + SKE-N-(2,4-dinitrophenyl)ethylene diamine; o-aminobenzoyl-AIKFFSPE-N-(2,4-dinitrophenyl)ethylene diamine + H2O -> o-aminobenzoyl-AIKFF + SPE-N-(2,4-dinitrophenyl)ethylene diamine; o-aminobenzoyl-AIKFFSRE-N-(2,4-dinitrophenyl)ethylene diamine + H2O -> o-aminobenzoyl-AIKFF + SRE-N-(2,4-dinitrophenyl)ethylene diamine; o-aminobenzoyl-AIKFFSRQ-N-(2,4-dinitrophenyl)ethylene diamine + H2O -> o-aminobenzoyl-AIKFF + SRQ-N-(2,4-dinitrophenyl)ethylene diamine (substrate sequence is derived from the kallistatin reactive centre loop sequence); o-aminobenzoyl-AIKFFSSE-N-(2,4-dinitrophenyl)ethylene diamine + H2O -> o-aminobenzoyl-AIKFF + SSE-N-(2,4-dinitrophenyl)ethylene diamine; o-aminobenzoyl-AIKFFTRE-N-(2,4-dinitrophenyl)ethylene diamine + H2O -> o-aminobenzoyl-AIKFF + TRE-N-(2,4-dinitrophenyl)ethylene diamine; polypeptide + H2O -> peptides (serine at position P1' and arginine at position P2' result in high activity); Pro-Phe-Arg-4-methylcoumarin 7-amide + H2O -> ?; Pro-Phe-Arg-7-amido-4-methylcoumarin + H2O -> Pro-Phe-Arg + 7-amino-4-methylcoumarin
Inhibitors (-): acetyl-D-Lys-L-Phe-L-Arg-D-Arg-L-Gln-N-(2,4-dinitrophenyl)ethylene diamine; acetyl-D-Lys-L-Phe-L-Arg-D-Arg-L-Gln-NH2; acetyl-D-Lys-L-Phe-L-Arg-D-Arg-NH2; acetyl-D-Lys-L-Phe-L-Arg-L-Leu-L-Glu-NH2; acetyl-Lys-Phe-Phe-Pro-Leu-Glu-NH2 (leader compound for design of specific inhibitors of K1; weak inhibition); o-aminobenzoyl-AIKFFARE-N-(2,4-dinitrophenyl)ethylene diamine (compound gets poorly hydrolyzed as substrate and is a competitive inhibitor); o-aminobenzoyl-AIKFFERE-N-(2,4-dinitrophenyl)ethylene diamine (compound gets poorly hydrolyzed as substrate and is a competitive inhibitor); o-aminobenzoyl-AIKFFKRE-N-(2,4-dinitrophenyl)ethylene diamine (compound gets poorly hydrolyzed as substrate and is a competitive inhibitor); o-aminobenzoyl-AIKFFLRE-N-(2,4-dinitrophenyl)ethylene diamine (compound gets poorly hydrolyzed as substrate and is a competitive inhibitor); o-aminobenzoyl-AIKFFNRE-N-(2,4-dinitrophenyl)ethylene diamine (compound gets poorly hydrolyzed as substrate and is a competitive inhibitor); o-aminobenzoyl-AIKFFPRE-N-(2,4-dinitrophenyl)ethylene diamine; o-aminobenzoyl-AIKFFRRE-N-(2,4-dinitrophenyl)ethylene diamine (compound gets poorly hydrolyzed as substrate and is a competitive inhibitor); o-aminobenzoyl-AIKFFSEE-N-(2,4-dinitrophenyl)ethylene diamine (compound gets poorly hydrolyzed as substrate and is a competitive inhibitor); o-aminobenzoyl-AIKFFSIE-N-(2,4-dinitrophenyl)ethylene diamine (compound gets poorly hydrolyzed as substrate and is a competitive inhibitor); o-aminobenzoyl-AIKFFSLE-N-(2,4-dinitrophenyl)ethylene diamine (compound gets poorly hydrolyzed as substrate and is a competitive inhibitor); o-aminobenzoyl-AIKFFSNE-N-(2,4-dinitrophenyl)ethylene diamine (compound gets poorly hydrolyzed as substrate and is a competitive inhibitor); o-aminobenzoyl-AIKFFSQE-N-(2,4-dinitrophenyl)ethylene diamine (compound gets poorly hydrolyzed as substrate and is a competitive inhibitor); o-aminobenzoyl-AIKFFSTE-N-(2,4-dinitrophenyl)ethylene diamine (compound gets poorly hydrolyzed as substrate and is a competitive inhibitor); o-aminobenzoyl-AIKFFSVE-N-(2,4-dinitrophenyl)ethylene diamine (compound gets poorly hydrolyzed as substrate and is a competitive inhibitor); o-aminobenzoyl-AIKFFVRE-N-(2,4-dinitrophenyl)ethylene diamine (compound gets poorly hydrolyzed as substrate and is a competitive inhibitor); o-aminobenzoyl-D-Lys-L-Phe-L-Arg-D-Arg-L-Gln-N-(2,4-dinitrophenyl)ethylene diamine; o-aminobenzoyl-D-Lys-L-Phe-L-Arg-L-Pro-L-Arg-L-Gln N-(2,4-dinitrophenyl)ethylene diamine; o-aminobenzoyl-D-Lys-L-Phe-L-Phe-D-Arg-L-Gln-N-(2,4-dinitrophenyl)ethylene diamine; o-aminobenzoyl-D-Lys-L-Phe-L-Phe-L-Pro-L-Arg-L-Gln N-(2,4-dinitrophenyl)ethylene diamine; o-aminobenzoyl-D-Lys-L-Phe-L-Phe-L-Pro-L-Leu-L-Glu N-(2,4-dinitrophenyl)ethylene diamine
Ki: 0.000022 mM for o-aminobenzoyl-D-Lys-L-Phe-L-Arg-D-Arg-L-Gln-N-(2,4-dinitrophenyl)ethylene diamine (pH 9.0, 37°C); 0.000029 mM for acetyl-D-Lys-L-Phe-L-Arg-L-Leu-L-Glu-NH2 (pH 9.0, 37°C); 0.000029 mM for o-aminobenzoyl-D-Lys-L-Phe-L-Phe-D-Arg-L-Gln-N-(2,4-dinitrophenyl)ethylene diamine (pH 9.0, 37°C); 0.00009 mM for o-aminobenzoyl-AIKFFPRE-N-(2,4-dinitrophenyl)ethylene diamine (pH 9.0, 37°C); 0.00015 mM for o-aminobenzoyl-AIKFFKRE-N-(2,4-dinitrophenyl)ethylene diamine (pH 9.0, 37°C); 0.00019 mM for o-aminobenzoyl-AIKFFSLE-N-(2,4-dinitrophenyl)ethylene diamine (pH 9.0, 37°C); 0.00021 mM for o-aminobenzoyl-AIKFFRRE-N-(2,4-dinitrophenyl)ethylene diamine (pH 9.0, 37°C); 0.00022 mM for o-aminobenzoyl-AIKFFVRE-N-(2,4-dinitrophenyl)ethylene diamine (pH 9.0, 37°C); 0.00032 mM for o-aminobenzoyl-AIKFFLRE-N-(2,4-dinitrophenyl)ethylene diamine (pH 9.0, 37°C); 0.00032 mM for o-aminobenzoyl-AIKFFSTE-N-(2,4-dinitrophenyl)ethylene diamine (pH 9.0, 37°C); 0.00033 mM for o-aminobenzoyl-AIKFFARE-N-(2,4-dinitrophenyl)ethylene diamine (pH 9.0, 37°C); 0.00035 mM for o-aminobenzoyl-AIKFFNRE-N-(2,4-dinitrophenyl)ethylene diamine (pH 9.0, 37°C); 0.0004 mM for o-aminobenzoyl-AIKFFERE-N-(2,4-dinitrophenyl)ethylene diamine (pH 9.0, 37°C); 0.000424 mM for acetyl-D-Lys-L-Phe-L-Arg-D-Arg-L-Gln-N-(2,4-dinitrophenyl)ethylene diamine (pH 9.0, 37°C); 0.000494 mM for acetyl-D-Lys-L-Phe-L-Arg-D-Arg-L-Gln-NH2 (pH 9.0, 37°C); 0.00051 mM for o-aminobenzoyl-AIKFFSEE-N-(2,4-dinitrophenyl)ethylene diamine (pH 9.0, 37°C); 0.0006 mM for o-aminobenzoyl-AIKFFSQE-N-(2,4-dinitrophenyl)ethylene diamine (pH 9.0, 37°C); 0.00073 mM for o-aminobenzoyl-AIKFFSNE-N-(2,4-dinitrophenyl)ethylene diamine (pH 9.0, 37°C); 0.001 mM for o-aminobenzoyl-AIKFFSIE-N-(2,4-dinitrophenyl)ethylene diamine (pH 9.0, 37°C); 0.0017 mM for o-aminobenzoyl-AIKFFSVE-N-(2,4-dinitrophenyl)ethylene diamine (pH 9.0, 37°C); 0.0044 mM for acetyl-D-Lys-L-Phe-L-Arg-D-Arg-NH2 (pH 9.0, 37°C)
KM: 0.00013 mM for o-aminobenzoyl-AIKFFQRE-N-(2,4-dinitrophenyl)ethylene diamine (pH 9.0, 37°C); 0.00021 mM for o-aminobenzoyl-AIKFFSKE-N-(2,4-dinitrophenyl)ethylene diamine (pH 9.0, 37°C); 0.00023 mM for o-aminobenzoyl-AIKFFTRE-N-(2,4-dinitrophenyl)ethylene diamine (pH 9.0, 37°C); 0.00027 mM for o-aminobenzoyl-AIKFFIRE-N-(2,4-dinitrophenyl)ethylene diamine (pH 9.0, 37°C); 0.00036 mM for o-aminobenzoyl-AIKFFSRE-N-(2,4-dinitrophenyl)ethylene diamine (pH 9.0, 37°C); 0.00094 mM for o-aminobenzoyl-AIKFFSSE-N-(2,4-dinitrophenyl)ethylene diamine (pH 9.0, 37°C); 0.0013 mM for o-aminobenzoyl-AIKFFSPE-N-(2,4-dinitrophenyl)ethylene diamine (pH 9.0, 37°C); 0.0018 mM for o-aminobenzoyl-AIKFFSAE-N-(2,4-dinitrophenyl)ethylene diamine (pH 9.0, 37°C); 0.07 mM for Pro-Phe-Arg-4-methylcoumarin 7-amide (pH 9.0, 37°C)
kcat: 0.02 s-1 for o-aminobenzoyl-AIKFFQRE-N-(2,4-dinitrophenyl)ethylene diamine (pH 9.0, 37°C); 0.04 s-1 for o-aminobenzoyl-AIKFFTRE-N-(2,4-dinitrophenyl)ethylene diamine (pH 9.0, 37°C); 0.05 s-1 for o-aminobenzoyl-AIKFFIRE-N-(2,4-dinitrophenyl)ethylene diamine (pH 9.0, 37°C); 0.05 s-1 for o-aminobenzoyl-AIKFFSPE-N-(2,4-dinitrophenyl)ethylene diamine (pH 9.0, 37°C); 0.21 s-1 for o-aminobenzoyl-AIKFFSKE-N-(2,4-dinitrophenyl)ethylene diamine (pH 9.0, 37°C); 0.3 s-1 for o-aminobenzoyl-AIKFFSSE-N-(2,4-dinitrophenyl)ethylene diamine (pH 9.0, 37°C); 0.54 s-1 for o-aminobenzoyl-AIKFFSAE-N-(2,4-dinitrophenyl)ethylene diamine (pH 9.0, 37°C); 3.33 s-1 for o-aminobenzoyl-AIKFFSRE-N-(2,4-dinitrophenyl)ethylene diamine (pH 9.0, 37°C); 12.5 s-1 for Pro-Phe-Arg-4-methylcoumarin 7-amide (pH 9.0, 37°C)
Names used: K1